Relations of Homo sapiens FBXL6 in Comparative Toxicogenomics Database, through Pathway Commons

FBXL6 is affected by Arsenic [PMID 25304211]; N(alpha)-methyl-L-tryptophan [PMID 31054353]; Resveratrol [PMID 23557933]; acrolein [PMID 32699268]; alpha-pinene [PMID 32699268]; cyclosporin A [PMID 20106945]; methylarsonous acid [PMID 24625837]; ozone [PMID 32699268]; quercetin [PMID 21632981]; sunitinib [PMID 31533062]; temozolomide [PMID 31758290]; urethane [PMID 28818685]; valproic acid [PMID 29154799]; volatile organic compound [PMID 32699268].